REXO1 (Homo sapiens): relations recorded in Comparative Toxicogenomics Database

REXO1 is affected by 2-methylcholine [PMID 21179406]; Delta(9)-tetrahydrocannabinol [PMID 29691375]; FR900359 [PMID 37730182]; N(alpha)-methyl-L-tryptophan [PMID 31054353]; aflatoxin B1 [PMID 30157460]; aristolochic acid A [PMID 33212167]; atrazine [PMID 22378314]; benzo[e]pyrene [PMID 30157460]; caffeine [PMID 35688186]; dicrotophos [PMID 28302478]; doxorubicin [PMID 29803840]; fipronil [PMID 27091632, 32977147]; methapyrilene [PMID 30157460]; ozone [PMID 35430440]; p-chloromercuribenzoic acid [PMID 27188386]; urethane [PMID 28818685].